MNXR148687: linalool,[reduced NADPH---hemoprotein reductase]:oxygen oxidoreductase (8-hydroxylating)

Reaction: linalool + [Reduced NADPH---hemoprotein reductase] + O2 = (6E)-8-hydroxylinalool + [Oxidized NADPH---hemoprotein reductase] + H2O
Not balanced or not checked.
Compounds:
- linalool (MNXM1483; chebi:17580), C10H18O, charge 0, SMILES C=CC(C)(O)CCC=C(C)C
- [Reduced NADPH---hemoprotein reductase] (MNXM728239; keggC:C03024)
- O2 (MNXM735438; chebi:15379), O2, charge 0, SMILES O=O
- (6E)-8-hydroxylinalool (MNXM1963; chebi:15662), C10H18O2, charge 0, SMILES C=CC(C)(O)CC/C=C(\C)CO
- [Oxidized NADPH---hemoprotein reductase] (MNXM729103; keggC:C03161)
- H2O (WATER; mnx:WATER), H2O, charge 0, SMILES [H]O[H]
EC numbers: 1.14.14.84 (linalool 8-monooxygenase)

The same reaction in each source database:
- KEGG R04366 (linalool,[reduced NADPH---hemoprotein reductase]:oxygen oxidoreductase (8-hydroxylating)): Linalool + [Reduced NADPH---hemoprotein reductase] + Oxygen <=> (6E)-8-Hydroxylinalool + [Oxidized NADPH---hemoprotein reductase] + H2O
